# Zunsemetinib (USAN)
KEGG drug D12237

## Properties
  Formula: C25H22ClF2N5O3
  Exact mass: 513.1379
  Mol weight: 513.92

## Efficacy
  Anti-inflammatory disease

## Targets
  MAPKAPK2

## Pathways of the targets
  MAPK signaling pathway (hsa04010)
  Cellular senescence (hsa04218)
  VEGF signaling pathway (hsa04370)
  C-type lectin receptor signaling pathway (hsa04625)
  Neurotrophin signaling pathway (hsa04722)

## Classification
  Target-based classification of drugs > Protein kinases > Serine/threonine kinases > CAMK group > MAPKAPK2

## Comment
  Treatment of chronic immuno-inflammatory diseases

## Cross-references
  CAS: 1640282-42-3
  PubChem: 497620650
